C4 dicarboxylate / orotate:H+ symporter (Aerobic C4-dicarboxylate transport protein, dctA, UniProt P0A830)

Organism: Escherichia coli K-12

Function:
Involved in symporter activity. Responsible for the aerobic transport of the dicarboxylates fumarate, L- and D-malate and to a lesser extent succinate, from the periplasm across the inner membrane.

Transport:
L-Malic acid: Periplasmic Space => Cytosol; Hydrogen Ion: Periplasmic Space => Cytosol; transporter in Inner Membrane
Fumaric acid: Periplasmic Space => Cytosol; Hydrogen Ion: Periplasmic Space => Cytosol; transporter in Inner Membrane
L-Aspartic acid: Periplasmic Space => Cytosol; Hydrogen Ion: Periplasmic Space => Cytosol; transporter in Inner Membrane